cytochalasin H biosynthetic gene cluster (FunBGCs FBGC00153)

Organism: Hypoxylon fragiforme MUCL 51264
Core enzymes: PKS-NRPS

Genes, in cluster order
- hffH (QFX78098.1; 326 aa, -): short-chain dehydrogenase/reductase HffH
- hffB (QFX78099.1; 498 aa, -): acetyltransferase HffB
- hffR (QFX78100.1; 655 aa, -): transcription factor HffR
- hffE (QFX78101.1; 454 aa, +): hydrolase HffE
- hffT (QFX78102.1; 574 aa, -): major facilitator superfamily transporter HffT
- hffS (QFX78103.1; 4101 aa, -): polyketide synthase-nonribosomal peptide synthetase HffS
- hffD (QFX78104.1; 533 aa, -): cytochrome P450 monooxygenase HffD
- hffF (QFX78105.1; 424 aa, -): Diels-Alderase HffF
- hffC (QFX78106.1; 361 aa, +): trans-acting enoylreductase HffC
- hffG (QFX78107.1; 508 aa, +): cytochrome P450 monooxygenase HffG

References: PMID 31644300, doi:10.1021/acs.orglett.9b03372